perfluoroundecanoic acid
organism not stated, Comparative Toxicogenomics Database, MeSH C586085

Effects on cell and tissue processes:
- [perfluorooctanoic acid co-treated with perfluorooctane sulfonic acid co-treated with perfluorodecanoic acid co-treated with perfluoro-n-nonanoic acid co-treated with perfluorohexanesulfonic acid co-treated with perfluoroundecanoic acid] results in decreased cell death (PMID 26599974)
- perfluoroundecanoic acid results in decreased cell death (PMID 26599974)
